A KEGG ortholog group

Reactions catalysed
  Toluene + Oxygen + NADH + H+ <=> o-Cresol + NAD+ + H2O (R03560)
  o-Cresol + Oxygen + NADH + H+ <=> 2,3-Dihydroxytoluene + NAD+ + H2O (R03608)
  Benzene + Oxygen + NADH + H+ <=> Phenol + NAD+ + H2O (R10042)
  Phenol + Oxygen + NADH + H+ <=> Catechol + NAD+ + H2O (R10043)

Pathways
  Chlorocyclohexane and chlorobenzene degradation (map00361)
  Benzoate degradation (map00362)
  Toluene degradation (map00623)
  Metabolic pathways (map01100)
  Microbial metabolism in diverse environments (map01120)
  Degradation of aromatic compounds (map01220)

Modules
  Benzene degradation, benzene => catechol (M00548)

Functional classification
  Enzymes > 1. Oxidoreductases > 1.14  Acting on paired donors, with incorporation or reduction of molecular oxygen > 1.14.13  With NADH or NADPH as one donor, and incorporation of one atom of oxygen into the other donor > 1.14.13.243  toluene 2-monooxygenase
  Enzymes > 1. Oxidoreductases > 1.14  Acting on paired donors, with incorporation or reduction of molecular oxygen > 1.14.13  With NADH or NADPH as one donor, and incorporation of one atom of oxygen into the other donor > 1.14.13.244  phenol 2-monooxygenase (NADH)

Name of this ortholog: phenol/toluene 2-monooxygenase (NADH) P1/A1
KEGG ortholog K16243
Symbol: dmpL, poxB, tomA1
EC: 1.14.13.244, 1.14.13.243

References
  Dalvi S et al. Proteogenomic elucidation of the initial steps in the benzene degradation pathway of a novel halophile, Arhodomonas sp. strain Rozel, isolated from a hypersaline environment. Appl Environ Microbiol 78:7309-16 (2012) doi:10.1128/AEM.01327-12
  Nordlund I et al. Complete nucleotide sequence and polypeptide analysis of multicomponent phenol hydroxylase from Pseudomonas sp. strain CF600. J Bacteriol 172:6826-33 (1990) PMID:2254258
  Canada KA et al. Directed evolution of toluene ortho-monooxygenase for enhanced 1-naphthol synthesis and chlorinated ethene degradation. J Bacteriol 184:344-9 (2002) doi:10.1128/jb.184.2.344-349.2002
